Causal activity model. Organism: Danio rerio.

1. activity of ythdc2 [mutant phenotype: PMID 35305312]
   is causally upstream of or within spermatogenesis [mutant phenotype: PMID 35305312]

Gene products: ythdc2

Model: fertility enabled by ythdc2 (D.rerio)